SynGO synapse annotation of Plcb1
GO-CAM causal activity model. Organism: Mus musculus.
Rationale: This study provides extensive characterization of PLC beta1 localization in brain, using immuno-electron microscopy (HRP labeling and immunogold pre- and postembedding). In CA1 pyramidal cells, PLC beta1 was predominantly detected in somatodendritic compartments, including dendritic spines (Figure 3, 4). No signal was observed in presynaptic terminals. Note that most signal is cytoplasmatic, although some membrane staining is observed. The latter might be due to activity dependent recruitment of PLC to the plasma membrane via its PH or C2 domains. In the cerebellum, PLC beta1 appears to be largely absent from the synapse (figure 8). A subcellular fractionation for PLC beta1 is also provided (Figure 3A). This result is in agreement with the EM data, but lacks controls. Extensive characterization of the antibody is provided, including knockout controls in western blot (Figure 1A, immunofluorescence (Figure 1B) and immuno-EM (Figure 3,4).. Experimental description: C57BL/6J mice at 2 months of age were used for PLCb1 expression analyses. We also used PLCb1-knockout (KO) mice, which were produced previously (Kim et al., 1997) and supplied by Professor Hee-Sup Shin (Korea Institute of Science and Technology). PLCb1- KO mice at 2-3 weeks of age were used as a control of immuno- histochemistry because most PLCb1-KO mice suddenly die after 3 weeks due to epileptic seizure (Kim et al., 1997). They were treated according to the guidelines for the care and use of laboratory animals of Hokkaido University School of Medicine.

Annotated activities:
1. activity of Plcb1 [cell fractionation, electron microscopy, immunodetection assay, qualitative western immunoblotting: PMID 18973591]
   occurs in: postsynaptic cytosol (part of hippocampal formation) [PMID 18973591]

Gene products: Plcb1